EC 3.4.23.4: chymosin (BRENDA) (part 1 of 3)
Reaction: Broad specificity similar to that of pepsin A. Clots milk by cleavage of a single Ser-Phe105-/-Met-Ala bond in kappa-chain of casein
Class: Hydrolases > Acting on peptide bonds (peptidases) > Aspartic endopeptidases
Synonyms: More, rennin, EC 3.4.4.3, chymase, Preprorennin, prochymosin, chymosin, chymosin A, chymosin B, rCH, CHY-MAX, CYM, CHY-MAX 200

Protein:
- Bos taurus, Capra hircus, Equus caballus, Homo sapiens, Oryctolagus cuniculus, Ovis aries, Sus scrofa, Absidia cylindrospora, Rhizomucor pusillus, Camelus dromedarius, Callithrix jacchus, Bubalus bubalis, Vicugna pacos [Malak 1996, Moir 1982, Beppu 1983, Gustchina 1996, Kleinert 1988, Zayas 1987, Kawaguchi 1987, McCaman 1985, Raap 1983, Miyoshi 1976, Chang 1974, Williams 1997, Akaeda 1971, Foltmann 1970, Azuma 1984, Abdel-Fattah 1987, Houen 1996, Pitts 1991, Strop 1990, Pitts 1993, Nugent 1996, Mantafounis 1990, Gustchina 1998, Beldarrain 2000, Kappeler 2006]
- further papers [Kageyama 2004, Starovoitova 2006, Huppertz 2006, Moschopoulou 2006, Kumar 2007, Renan 2007, Reh 2007, Vallejo 2008, Palmer 2010, Hidalgo 2010, Kumar 2010, Justesen 2009, Bijl 2014, Moller 2012, Costabel 2015a, Costabel 2015b, Jensen 2015, Noseda 2014, Belenkaya 2018, Rayanatou 2017, Wei 2016, Espinoza-Molina 2016, Ulusu 2016]
- chymosin derived as commercial enzyme preparation (Maxiren) from a genetically modified yeast Kluyveromyces lactic; Bos taurus [Molle 2006, Bansal 2007]
- similar enzyme; Penicillium expansum, Felis catus, Penicillium citrinum [Mabrouk 1976, Jensen 1982, Abdel-Fattah 1972]
- similarar enzyme; Absidia cylindrospora [Abdel-Mohsen 1987]
- use of a synthetic gene that encodes a protein identical to bovine prochymosin; Bos taurus [van den Brink 2006]
- variant rhizopodiformis; Rhizopus microsporus, Rhizopus microsporus F518 [Sun 2014]
- A0A8E3Z7B9; Alces alces alces [Balabova 2023]
- CYM (P00794); Bos taurus [Kageyama 2010, Sorensen 2011, Langholm Jensen 2013, Ansari 2016, Ansari 2018]
- CYM (Q9GK11); Camelus dromedarius [Sorensen 2011, Langholm Jensen 2013, Wang 2015, Ansari 2018]
- M4LK61; Bos grunniens [Ersoez 2019]
- Q5VK60; Capra hircus [Eskandari 2012, Tyagi 2016, Liu 2017]
- Q5VK60 (synthetic construct of prochymosin mRNA; enzyme secretion is maximal during the first days after birth, enzyme level declines thereafter and chymosin in replaced by pepsin); Capra hircus [Kumar 2006]

Natural substrates and products:
- does not cleave alpha-casein and beta-casein; Camelus dromedarius [Wang 2015]
- the enzyme has milk coagulation bioactivity; Bos taurus [Wei 2016]
- alpha-casein + H2O -> ? (alpha-casein is hydrolyzed extensively); Rhizopus microsporus, Rhizopus microsporus F518 [Sun 2014]
- alphas1-casein + H2O -> ?; Camelus dromedarius, Bos taurus [Costabel 2015a, Costabel 2015b]
- beta-casein + H2O -> ?; Rhizopus microsporus, Rhizopus microsporus F518 [Sun 2014]
- bovine kappa-casein + H2O -> para-kappa-casein + caseinomacropeptide (the enzyme cleaves the Phe105-Met106 bond of kappa-casein); Bos taurus, Camelus dromedarius [Moller 2012]
- casein + H2O -> ?; Bos grunniens [Ersoez 2019]
- casein + H2O -> ? (the enzyme breaks the bond between Phe-105 and Met-106 in the casein and initiates the coagulation of milk); Bos taurus [Ulusu 2016]
- kappa-casein + H2O -> ?; Rhizopus microsporus, Rhizopus microsporus F518, Camelus dromedarius, Bos taurus [Sun 2014, Wang 2015, Ansari 2016, Ansari 2018]
- kappa-casein + H2O -> ? (cleaves a single bond between phenylalanine 105 and methionine 106); Capra hircus, Bos taurus [Kumar 2006, van den Brink 2006]
- kappa-casein + H2O -> ? (cleaves a single bond in kappa-casein between phenylalanine 105 and methionine 106); Penicillium expansum, Bos taurus, Felis catus, Homo sapiens, Sus scrofa, Oryctolagus cuniculus, Ovis aries, Capra hircus, Equus caballus, Penicillium citrinum, Absidia cylindrospora [Mabrouk 1976, Beppu 1983, Gustchina 1996, Kleinert 1988, Zayas 1987, Kawaguchi 1987, McCaman 1985, Raap 1983, Jensen 1982, Miyoshi 1976, Chang 1974, Williams 1997, Akaeda 1971, Foltmann 1970, Azuma 1984, Abdel-Fattah 1972, Abdel-Mohsen 1987, Pitts 1991, Strop 1990, Mantafounis 1990, Gustchina 1998]
- kappa-casein + H2O -> ? (involved in milk clotting); Capra hircus, Bos taurus [Kumar 2007, Reh 2007]
- kappa-casein + H2O -> ? (milk-clotting); Alces alces alces [Balabova 2023]
- kappa-casein + H2O -> ? (the enzyme cleaves the Phe105-Met106 bond); Bos taurus, Camelus dromedarius [Jensen 2015]
- kappa-casein + H2O -> ? (the enzyme cleaves the Phe105-Met106 bond of kappa-casein, releasing its predominantly negatively charged C-terminus); Bos taurus, Camelus dromedarius [Langholm Jensen 2013]
- kappa-casein + H2O -> casein macropeptide + para-kappa-casein (cleaves a single bond between phenylalanine 105 and methionine 106); Bos taurus [Molle 2006, Bansal 2007]
- kappa-casein + H2O; comment, then products: cleavage between Phe105-Met106 para-kappa-casein + glycopeptide; Capra hircus [Eskandari 2012]
- kappa-casein + H2O; comment, then products: cleaves a single bond between phenylalanine 105 and methionine 106 caseinmacropeptide + para-kappa-casein; Bos taurus [Renan 2007]
- kappa-casein + H2O; comment, then products: cleaves a single bond in kappa-casein between phenylalanine 105 and methionine 106 (not stated); Bos taurus, Absidia cylindrospora [Moir 1982, Abdel-Fattah 1987]
- skim milk + H2O -> ?; Bos taurus [Noseda 2014]

Substrates and products:
- bovine chymosin is a poor coagulant for camel milk; Bos taurus [Ansari 2018]
- camel chymosin is also a good coagulant for bovine milk; Camelus dromedarius [Ansari 2018]
- in acidic conditions, the inactive proenzyme converts to the active form by autocatalytically cleavage of prosequence; Bos grunniens [Ersoez 2019]
- in the process of milk coagulation under the action of chymosin, alpha- and beta-caseins are not hydrolyzed; Bos taurus, Vicugna pacos [Belenkaya 2018]
- Abz-A-A-F-F-A-A-N-(2,4-dinitrophenyl)-ethylenediamine + H2O -> ? (low molecular weight, fluorogenic peptide substrate); Bos taurus [Starovoitova 2006]
- Abz-A-A-F-F-A-A-p-nitroanilide + H2O -> ? (low molecular weight, fluorogenic peptide substrate); Bos taurus [Starovoitova 2006]
- Abz-A-A-F-F-A-N-(2,4-dinitrophenyl)-ethylenediamine + H2O -> ? (low molecular weight, fluorogenic peptide substrate); Bos taurus [Starovoitova 2006]
- Abz-A-A-F-F-N-(2,4-dinitrophenyl)-ethylenediamine + H2O -> ? (low molecular weight, fluorogenic peptide substrate); Bos taurus [Starovoitova 2006]
- Abz-A-A-F-F-pnA + H2O -> ? (low molecular weight, fluorogenic peptide substrate); Bos taurus [Starovoitova 2006]
- Abz-A-F-F-A-A-N-(2,4-dinitrophenyl)-ethylenediamine + H2O -> ? (low molecular weight, fluorogenic peptide substrate); Bos taurus [Starovoitova 2006]
- acid denatured hemoglobin + H2O -> ?; Bos taurus, Felis catus [Malak 1996, Jensen 1982]
- AFPLEFEREL + H2O -> AFPLEF + EREL (modified peptide substrate based on residues 165-174 of proopiomelanocortin); Bos taurus [Kageyama 2010]
- AFPLEFFREL + H2O -> AFPLEF + FREL (modified peptide substrate based on residues 165-174 of proopiomelanocortin); Bos taurus [Kageyama 2010]
- AFPLEFIREL + H2O -> AFPLEF + IREL (modified peptide substrate based on residues 165-174 of proopiomelanocortin); Bos taurus [Kageyama 2010]
- AFPLEFKREL + H2O -> AFPLEF + KREL (modified peptide substrate based on residues 165-174 of proopiomelanocortin); Bos taurus [Kageyama 2010]
- alpha-casein + H2O -> ?; Bos taurus [Kumar 2010]
- alpha-casein + H2O -> ? (at 50% casein degradation, 15% more of alphaS1-casein with eight phosphate groups is hydrolysed compared with alphaS1-casein with nine phosphate groups in chymosin-induced milk gels); Bos taurus [Bijl 2014]
- alphaS-casein + H2O -> ?; Bos taurus, Camelus dromedarius [Kappeler 2006]
- azocasein + H2O -> ?; Bos taurus [Ulusu 2016]
- basic FGF 110-118 + H2O -> ? (parent peptide and Leu115 and Lys115 variants respectively as substrate); Callithrix jacchus [Kageyama 2004]
- beta-casein + H2O -> ?; Bos taurus, Camelus dromedarius [Kappeler 2006, Kumar 2010]
- beta-casein + H2O -> ? (in sodium caseinate solutions, more than 10% more beta-casein A2 is degraded compared with beta-casein A1 and B at 50% casein degradation); Bos taurus [Bijl 2014]
- beta-casein + H2O -> ? (occurs during the long period of renneting); Bos taurus [Bansal 2007]
- beta-chain of proteolytic insulin + H2O -> ? (general proteolytic activity); Bos taurus [Foltmann 1970]
- bovine kappa-casein + H2O -> ?; Bos taurus, Vicugna pacos [Belenkaya 2018]
- bovine kappa-casein + H2O -> ? (kappa-casein samples are a mixture of monomers and aggregates at room temperature and pH 7.2, and that heating produces extensive kappa-casein aggregation.The initial polymerization or association state of kappa-casein affects on the aggregation stage after the enzymatic action of chymosin. Sucrose and lactose also affect the aggregation of proteolized particles of kappa-chymosin); Bos taurus [Hidalgo 2010]
- bovine kappa-casein residues 97-112 + H2O -> ? (substrate binds in an extended conformation with charged residues on either side of the scissile bond playing an important role in stabilizing the binding pose. Substrate residues Lys111 and Lys112 bind to the N-terminal domain of chymosin displacing a conserved water molecule. A cluster of histidine and proline residues, His98-Pro99-His100-Pro101-His102, in kappa-casein binds to the C-terminal domain of the protein, where neighboring conserved arginine residue Arg97 is important for stabilizing the binding pose. The catalytic site including the catalytic water molecule is stable in the starting conformation of the general acid/base catalytic mechanism for 18 ns of molecular dynamics simulations); Bos taurus [Palmer 2010]
- casein + H2O -> ?; Bos taurus [Huppertz 2006, Moschopoulou 2006]
- dynorphin A 1-7e + H2O -> ? (Ala3Phe7 and ILe3Lys5Phe7 variants respectively as substrate); Callithrix jacchus [Kageyama 2004]
- fluorescein thiocarbamoyl-kappa-casein + H2O -> (not stated); Capra hircus [Tyagi 2016]
- fluorescein thiocarbamoyl-kappa-casein + H2O -> ?; Bubalus bubalis [Vallejo 2008]
- His-Pro-His-Pro-His-Leu-Ser-Phe-Met-Ala-Ile-Pro-NH2 + H2O -> His-Pro-His-Pro-His-Leu-Ser-Phe + Met-Ala-Ile-Pro + NH3 (part of the bovine kappa-casein sequence); Bos taurus [Gustchina 1996, Gustchina 1998]
- His-Pro-His-Pro-His-Leu-Ser-Phe-Phe(NO2)-Ala-Ile-Pro-Pro-Lys-Lys + H2O -> ?; Bos taurus [Williams 1997, Nugent 1996]
- HPHPHLSFMAIPPKK + H2O -> ?; Bos taurus [Kumar 2010]
- kappa-casein + H2O -> ?; Capra hircus, Bubalus bubalis, Bos taurus, Camelus dromedarius [Kumar 2006, Vallejo 2008, Sorensen 2011]
- kappa-casein + H2O -> ? (the bond Phe105-Met106 is the main hydrolyzed bond by the enzyme); Bos taurus [Rayanatou 2017]
- kappa-casein + H2O -> casein macropeptide + para-kappa-casein; Bos taurus [Molle 2006, Bansal 2007]
- kappa-casein + H2O -> caseinmacropeptide + para-kappa-casein; Bos taurus [Renan 2007]
- kappa-casein + H2O -> p-kappa-casein + glycomacropeptide (cleaves a single bond in kappa-casein between phenylalanine 105 and methionine 106); Bos taurus, Felis catus, Homo sapiens, Sus scrofa, Oryctolagus cuniculus, Ovis aries, Capra hircus, Equus caballus [Beppu 1983, Kleinert 1988, Zayas 1987, Kawaguchi 1987, McCaman 1985, Raap 1983, Jensen 1982, Chang 1974, Williams 1997, Akaeda 1971, Foltmann 1970]
- kappa-casein + H2O -> p-kappa-casein + glycomacropeptide (cleaves a single bond in kappa-casein between phenylalanine 105 and methionine 106; product: p-kappa-casein i.e. N-terminal fraction, glycomacropeptide i.e. C-terminal fraction); Bos taurus, Homo sapiens [Miyoshi 1976, Azuma 1984]
- kappa-casein + H2O -> para-kappa-casein + macropeptide (kappa-casein is the primary substrate for the chymosin action); Bos taurus [Kumar 2010]
- kappa-casein + H2O cleavage between Phe105-Met106; products: para-kappa-casein + glycopeptide; Capra hircus [Eskandari 2012]
- kappa-casein + H2O cleaves a single bond between phenylalanine 105 and methionine 106; products: caseinmacropeptide + para-kappa-casein; Bos taurus [Renan 2007]
- kappa-casein + H2O cleaves a single bond in kappa-casein between phenylalanine 105 and methionine 106; products: (not stated); Bos taurus, Absidia cylindrospora [Moir 1982, Abdel-Fattah 1987]
- kappa-casein + H2O cleaves a single bond in kappa-casein between phenylalanine 105 and methionine 106; products: p-kappa-casein + glycomacropeptide; Bos taurus [Moir 1982]
- L-leucine-4-nitroanilide + H2O -> L-leucine + 4-nitroaniline; Bos taurus [Bijl 2014]
- L-S-F-M-A-I-P-NH2 + H2O -> ? (hepapeptide, a fragment of the native chymosin substrate kappa-casein, is most efficiently cleaved by native calf chymosin and less efficiently by transgenic chymosin and recombinant chymosin); Bos taurus [Starovoitova 2006]
- Leu-Ser-Phe(NO2)-Nle-Ala-Leu-OMe + H2O -> ?; Bos taurus [Williams 1997, Nugent 1996]
- Leu-Ser-Phe-Met-Ala-Ile-O-methyl ester + H2O -> Leu-Ser-Phe + Met-Ala-Ile-O-methyl ester (part of the bovine kappa-casein sequence); Bos taurus [Raap 1983]
- Leu-Ser-Phe-Met-Ala-Ile-Pro-NH2 + H2O -> Leu-Ser-Phe + Met-Ala-Ile-Pro + NH3 (part of the bovine kappa-casein sequence); Bos taurus [Gustchina 1996, Gustchina 1998]
- Leu-Ser-Phe-Met-Ala-O-methyl ester + H2O -> Leu-Ser-Phe + Met-Ala-O-methyl ester (part of the bovine kappa-casein sequence); Bos taurus [Raap 1983]
- Lys-Pro-Ala-Glu-Phe-Phe(NO2)-Ala-Leu-OH + H2O -> Lys-Pro-Ala-Glu-Phe + Phe(NO2)-Ala-Leu; Bos taurus [Pitts 1991, Pitts 1993]
- Lys-Pro-Leu-Glu-Phe-Phe(NO2)-Arg-Leu + H2O -> Lys-Pro-Leu-Glu-Phe + Phe(NO2)-Arg-Leu; Bos taurus [Strop 1990]
- milk + H2O -> ?; Bos taurus, Vicugna pacos [Belenkaya 2018]
- NT/NMN 142-151 + H2O -> ? (parent peptide, Glu148 and Phe148 variants respectively as substrate); Callithrix jacchus [Kageyama 2004]
- o-aminobenzoyl-Ala-Ala-Phe-Phe-Ala-Ala-NH-C6H4NO2 + H2O -> o-aminobenzoyl-Ala-Ala-Phe + Phe-Ala-Ala-NHC6H4NO2; Bos taurus [Malak 1996]
- o-aminobenzoyl-Ala-Ala-Phe-Phe-NH-C6H4-NO2 + H2O -> o-aminobenzoyl-Ala-Ala-Phe + Phe-NH-C6H4-NO2; Bos taurus [Malak 1996]
- POm C165-174 + H2O -> ? (parent peptide and Glu171 variant respectively as substrate); Callithrix jacchus [Kageyama 2004]
- Pro-His-Leu-Ser-Phe-Met-Ala-Ile-O-methyl ester + H2O -> Pro-His-Leu-Ser-Phe + Met-Ala-Ile-O-methyl ester (part of the bovine kappa-casein sequence); Bos taurus [Raap 1983]
- Ser-Phe-Met-Ala-Ile-O-methyl ester + H2O -> Ser-Phe + Met-Ala-Ile-O-methyl ester (part of the bovine kappa-casein sequence); Bos taurus [Raap 1983]
- skim milk + H2O -> ?; Rhizopus microsporus, Rhizopus microsporus F518, Camelus dromedarius, Bos grunniens [Sun 2014, Wang 2015, Ersoez 2019]
- skimmed milk + H2O -> (not stated); Capra hircus [Tyagi 2016]
- skimmed milk + H2O -> ?; Bos taurus, Capra hircus [Rayanatou 2017, Ulusu 2016, Liu 2017]
- Substance P + H2O -> ? (parent peptide and Lys8 variant respectively as substrate); Callithrix jacchus [Kageyama 2004]
- undecapeptide analogue to chymosin sensitive region of bovine kappa casein -> ? (synthetic substrate); Bos taurus [Kappeler 2006]
- undecapeptide analogue to chymosin sensitive region of bovine kappa-casein + H2O -> ?; Camelus dromedarius [Kappeler 2006]
- undecapeptide analogue to chymosin sensitive region of bovine kappa-casein -> ? (synthetic substrate); Camelus dromedarius [Kappeler 2006]
- undecapeptide analogue to chymosin sensitive region of camel kappa casein -> ? (synthetic substrate); Bos taurus [Kappeler 2006]
- undecapeptide analogue to chymosin sensitive region of camel kappa-casein + H2O -> ?; Camelus dromedarius [Kappeler 2006]
- undecapeptide analogue to chymosin sensitive region of camel kappa-casein -> ? (synthetic substrate); Camelus dromedarius [Kappeler 2006]
- whole milk + H2O -> ?; Bos taurus [Espinoza-Molina 2016]
- YGISSKFCE + H2O modified peptide based on prochymosin sequence; products: YGISSKF + L-Cys-L-Glu 100% cleavage at enzyme to substrate ratio of 1:1, pH 6.2, 16 h; Bos taurus [Justesen 2009]
- YGISSKFfE + H2O modified peptide based on prochymosin sequence; products: YGISSKF + FE 100% cleavage at enzyme to substrate ratio of 1:1, pH 6.2, 16 h; Bos taurus [Justesen 2009]
- YGISSKFHE + H2O modified peptide based on prochymosin sequence; products: YGISSKF + His-Glu 51% cleavage at enzyme to substrate ratio of 1:1, pH 6.2, 16 h; Bos taurus [Justesen 2009]
- YGISSKFIE + H2O modified peptide based on prochymosin sequence; products: YGISSKF + Ile-Glu 54% cleavage at enzyme to substrate ratio of 1:1, pH 6.2, 16 h; Bos taurus [Justesen 2009]
- YGISSKFKE + H2O modified peptide based on prochymosin sequence; products: YGISSKF + Lys-Glu 33% cleavage at enzyme to substrate ratio of 1:1, pH 6.2, 16 h; Bos taurus [Justesen 2009]
- YGISSKFLE + H2O modified peptide based on prochymosin sequence; products: YGISSKF + L-Leu-L-Glu 42% cleavage at enzyme to substrate ratio of 1:1, pH 6.2, 16 h; Bos taurus [Justesen 2009]
- YGISSKFME + H2O modified peptide based on prochymosin sequence; products: YGISSKF + L-Met-L-Glu 52% cleavage at enzyme to substrate ratio of 1:1, pH 6.2, 16 h; Bos taurus [Justesen 2009]
- YGISSKFNE + H2O modified peptide based on prochymosin sequence; products: YGISSKF + L-Asn-L-Glu 33% cleavage at enzyme to substrate ratio of 1:1, pH 6.2, 16 h; Bos taurus [Justesen 2009]
- YGISSKFRE + H2O modified peptide based on prochymosin sequence; products: YGISSKF + Arg-Glu 59% cleavage at enzyme to substrate ratio of 1:1, pH 6.2, 16 h; Bos taurus [Justesen 2009]
- YGISSKFVE + H2O modified peptide based on prochymosin sequence; products: YGISSKF + Val-Glu 36% cleavage at enzyme to substrate ratio of 1:1, pH 6.2, 16 h; Bos taurus [Justesen 2009]
- YGISSKFWE + H2O modified peptide based on prochymosin sequence; products: YGISSKF + Trp-Glu 100% cleavage at enzyme to substrate ratio of 1:1, pH 6.2, 16 h; Bos taurus [Justesen 2009]
- YGISSKFYE + H2O modified peptide based on prochymosin sequence; products: YGISSKF + L-Tyr-L-Glu 100% cleavage at enzyme to substrate ratio of 1:1, pH 6.2, 16 h; Bos taurus [Justesen 2009]

References:
[Mabrouk 1976] Mabrouk, S.S.; Amr, A.S.; Abdel-Fattah, A.F. A rennin-like enzyme from Penicillium expansum (1976), Agric. Biol. Chem., 40, 419-420.
[Malak 1996] Malak, C.A.A.; El Adab, I.F.G.A.; Vukashinovic, V.; Zalunin, I.A.; Timokhina, E.A.; Lavrenova, G.I.; Stepanov, V.M. Buffalo (Bos buffali L.) chymosin purification and properties (1996), Comp. Biochem. Physiol. B, 113, 57-62.
[Moir 1982] Moir, D.; Mao, J.I.; Schumm, J.W.; Vovis, G.F.; Alford, B.L.; Taunton-Rigby, A. Molecular cloning and characterization of double-stranded cDNA coding for bovine chymosin (1982), Gene, 19, 127-138.
[Beppu 1983] Beppu, T. The cloning and expression of chymosin (rennin) genes in microorganisms (1983), Trends Biotechnol., 1, 85-89.
[Gustchina 1996] Gustchina, E.; Rumsh, L.; Ginodman, L.; Majer, P.; Andreeva, N. Post X-ray crystallographic studies of chymosin: the existence of two structural forms and the regulation of activity by the interaction with the histidine-proline cluster of kappa-casein (1996), FEBS Lett., 379, 60-62.
[Kleinert 1988] Kleinert, T.; Lange, I.; Roesicke, B.; Honig, A.; Schleusener, R. Characterization and preparation of chymosin from calf rennet samples by means of isoelectric focusing (1988), Acta Biotechnol., 8, 367-375.
[Zayas 1987] Zayas, J.F. Properties and quality characteristics of rennin extracted by ultrasound (1987), Biotechnol. Bioeng., 29, 969-975.
[Kawaguchi 1987] Kawaguchi, Y.; Kosugi, S.; Sasaki, K.; Uozumi, T.; Beppu, T. Production of chymosin in Escherichia coli cells and its enzymatic properties (1987), Agric. Biol. Chem., 51, 1871-1877.
[McCaman 1985] McCaman, M.T.; Andrews, W.H.; Files, J.G. Enzymatic properties and processing of bovine prochymosin synthezised in Escherichia coli (1985), J. Biotechnol., 2, 177-190.
[Raap 1983] Raap, J.; Kerling, K.E.T.; Vreeman, H.J.; Visser, S. Peptide substrates for chymosin (rennin): conformational studies of kappa-casein and some kappa-casein-related oligopeptides by circular dichroism and secondary structure prediction (1983), Arch. Biochem. Biophys., 221, 117-124.
[Jensen 1982] Jensen, T.; Axelsen, N.H.; Foltmann, B. Isolation and partial characterization of prochymosin and chymosin from cat (1982), Biochim. Biophys. Acta, 705, 249-256.
[Miyoshi 1976] Miyoshi, M.; Yoon, C.H.; Ibuki, F.; Kanamori, M. The characterization of rennin action on kappa-casein using CM-cellulose (1976), Agric. Biol. Chem., 40, 347-352.
[Chang 1974] Chang, W.J.; Takahashi, K. The structure and function of acid proteases. III. Isolation and characterization of the active-site peptides from bovine rennin (1974), J. Biochem., 76, 467-474.
[Williams 1997] Williams, M.G.; Wilsher, J.; Nugent, P.; Mills, A.; Dhanaraj, V.; Fabry, M.; Sedlacek, J.; Uusitalo, J.M.; Penttila, M.E.; Pitts, J.E.; Blundell, T.L. Mutagenesis, biochemical characterization and X-ray structural analysis of point mutants of bovine chymosin (1997), Protein Eng., 10, 991-997.
[Akaeda 1971] Akaeda, H.; Miura, H.; Mikami, M. Studies on the rennin inhibitor in serum Part II: Inhibiting action on rennin coagulation by alpha2-macroglobulin (1971), Nippon Nogeikagaku Kaishi, 45, 449.
[Foltmann 1970] Foltmann, B. Prochymosin and chymosin (prorennin and rennin) (1970), Methods Enzymol., 19, 421-436.
[Azuma 1984] Azuma, N.; Kaminogawa, S.; Yamauchi, K. Properties of glycomacropeptide and para-kappa-casein derived from human kappa-casein and comparison of human and bovine kappa-casein as to susceptibility to chymosin and pepsin (1984), Agric. Biol. Chem., 48, 2025-2031.
[Abdel-Fattah 1972] Abdel-Fattah, A.F.; Mabrouk, S.S.; El-Hawwary, N.M. Production and some properties of rennin-like milk-clotting enzyme from Penicillium citrinum (1972), J. Gen. Microbiol., 70, 151-155.
[Abdel-Fattah 1987] Abdel-Fattah, A.F.; Abdel-Mohsen, S.I.; El-Aassar, S.A. Purification and properties of rennin-like enzyme from Absidia cylindrospora (1987), Zentralbl. Mikrobiol., 142, 37-40.
[Abdel-Mohsen 1987] Abdel-Mohsen, S.I.; El-Aassar, S.A.; Abdel-Fattah, A.F. Partial purification of milk-clotting and caseinase enzymes, produced by Absidia cylindrospora, and isolation of rennin-like enzyme (1987), Zentralbl. Mikrobiol., 142, 31-35.
[Houen 1996] Houen, G.; Madsen, M.T.; Harlow, K.W.; Lonblad, P.; Foltmann, B. The primary structure and enzymic properties of porcine prochymosin and chymosin (1996), Int. J. Biochem. Cell Biol., 28, 667-675.
[Pitts 1991] Pitts, J.E.; Quinn, D.; Uusitalo, J.; Penttilae, M. Protein engineering of chymosin and expression in Trichoderma reesei (1991), Food Biotechnol., 19, 663-666.
[Strop 1990] Strop, P.; Sedlacek, J.; Stys, J.; Kaderabkova, Z.; Blaha, I.; Pavlickova, L.; Pohl, J.; Fabry, M.; Kostka, V.; Newman, M.; Frazao, C.; Shearer, A.; Tickle, I.J.; Blundell, T.L. Engineering enzyme subsite specificity: preparation, kinetic characterization, and X-ray analysis at 2.0-A resolution of Val111Phe site-mutated calf chymosin (1990), Biochemistry, 29, 9863-9871.
[Pitts 1993] Pitts, J.E.; Uusitalo, J.M.; Mantafounis, D.; Nugent, P.G.; Quinn, D.D.; Orprayoon, P.; Penttilae, M.E. Expression and characterisation of chymosin pH optima mutants produced in Trichoderma reesei (1993), J. Biotechnol., 28, 69-83.
[Nugent 1996] Nugent, P.G.; Albert, A.; Orprayoon, P.; Wilsher, J.; Pitts, J.E.; Blundell, T.L.; Dhanaraj, V. Protein engineering loops in aspartic proteinases: site-directed mutagenesis, biochemical characterization and X-ray analysis of chymosin with a replaced loop from rhizopuspepsin (1996), Protein Eng., 9, 885-893.
[Mantafounis 1990] Mantafounis, D.; Pitts, J. Protein engineering of chymosin; modification of the optimum pH of enzyme catalysis (1990), Protein Eng., 3, 605-609.
[Gustchina 1998] Gustchina, E.A.; Majer, P.; Rumsh, L.D.; Ginodman, L.M.; Andreeva, N.S. Post X-ray crystallographic studies of chymosin specificity. The role of histidine-proline cluster of kappa-casein in catalytic reactions (1998), Adv. Exp. Med. Biol., 436, 179-184.
[Beldarrain 2000] Beldarrain, A.; Acosta, N.; Montesinos, R.; Mata, M.; Cremata, J. Characterization of Mucor pusillus rennin expressed in Pichia pastoris: enzymic, spectroscopic and calorimetric studies (2000), Biotechnol. Appl. Biochem., 31, 77-84.
[Kappeler 2006] Kappeler, S.R.; van den Brink, H.J.; Rahbek-Nielsen, H.; Farah, Z.; Puhan, Z.; Hansen, E.B.; Johansen, E. Characterization of recombinant camel chymosin reveals superior properties for the coagulation of bovine and camel milk (2006), Biochem. Biophys. Res. Commun., 342, 647-654.
[Kageyama 2004] Kageyama, T. Role of S1 loop residues in the substrate specificities of pepsin A and chymosin (2004), Biochemistry, 43, 15122-15130.
[Starovoitova 2006] Starovoitova, V.V.; Velichko, T.I.; Baratova, L.A.; Filippova, I.Y.; Lavrenova, G.I. A comparative study of functional properties of calf chymosin and its recombinant forms (2006), Biochemistry (Moscow), 71, 320-324.
[Huppertz 2006] Huppertz, T.; Uniacke, T.; Kelly, A.L.; Fox, P.F. Inhibition of the proteolytic activity of indigenous plasmin or exogenous chymosin and pepsin in bovine milk by blood serum (2006), Int. dairy J., 16, 691-696.
[Moschopoulou 2006] Moschopoulou, E.E.; Kandarakis, I.G.; Alichanidis, E.; Anifantakis, E.M. Purification and characterization of chymosin and pepsin from kid (2006), J. Dairy Res., 73, 49-57.
[Kumar 2006] Kumar, A.; Sharma, J.; Mohanty, A.K.; Grover, S.; Batish, V.K. Purification and characterization of milk clotting enzyme from goat (Capra hircus) (2006), Comp. Biochem. Physiol. B, 145, 108-113.
[Kumar 2007] Kumar, A.; Sharma, J.; Grover, S.; Mohanty, A.K.; Batish, V.K. Molecular cloning and expression of goat (Capra hircus) prochymosin in E. coli (2007), Food Biotechnol., 21, 57-69.
[Molle 2006] Molle, D.; Jean, K.; Guyomarch, F. Chymosin sensitivity of the heat-induced serum protein aggregates isolated from skim milk (2006), Int. Dairy J., 16, 1435-1441.
[Bansal 2007] Bansal, N.; Fox, P.F.; McSweeney, P.L. Aggregation of rennet-altered casein micelles at low temperatures (2007), J. Agric. Food Chem., 55, 3120-3126.
[Renan 2007] Renan, M.; Guyomarch, F.; Chatriot, M.; Gamerre, V.; Famelart, M.H. Limited enzymatic treatment of skim milk using chymosin affects the micelle/serum distribution of the heat-induced whey protein/kappa-casein aggregates (2007), J. Agric. Food Chem., 55, 6736-6745.
[van den Brink 2006] van den Brink, H.J.; Petersen, S.G.; Rahbek-Nielsen, H.; Hellmuth, K.; Harboe, M. Increased production of chymosin by glycosylation (2006), J. Biotechnol., 125, 304-310.
[Reh 2007] Reh, G.; Spelzini, D.; Tubio, G.; Pico, G.; Farruggia, B. Partition features and renaturation enhancement of chymosin in aqueous two-phase systems (2007), J. Chromatogr. B, 860, 98-105.
[Vallejo 2008] Vallejo, J.A.; Ageitos, J.M.; Poza, M.; Villa, T.G. Cloning and expression of buffalo active chymosin in Pichia pastoris (2008), J. Agric. Food Chem., 56, 10606-10610.
[Palmer 2010] Palmer, D.S.; Christensen, A.U.; Sörensen, J.; Celik, L.; Qvist, K.B.; Schiott, B. Bovine chymosin: a computational study of recognition and binding of bovine kappa-casein (2010), Biochemistry, 49, 2563-2573.
[Hidalgo 2010] Hidalgo, M.E.; Pires, M.S.; Risso, P.H. A study on bovine kappa-casein aggregation after the enzymatic action of chymosin (2010), Colloids Surf. B Biointerfaces, 76, 556-563.
[Kumar 2010] Kumar, A.; Grover, S.; Sharma, J.; Batish, V.K. Chymosin and other milk coagulants: sources and biotechnological interventions (2010), Crit. Rev. Biotechnol., 30, 243-258.
[Kageyama 2010] Kageyama, H.; Ueda, H.; Tezuka, T.; Ogasawara, A.; Narita, Y.; Kageyama, T.; Ichinose, M. Differences in the P1' substrate specificities of pepsin A and chymosin (2010), J. Biochem., 147, 167-174.
[Justesen 2009] Justesen, S.F.; Lamberth, K.; Nielsen, L.L.; Schafer-Nielsen, C.; Buus, S. Recombinant chymosin used for exact and complete removal of a prochymosin derived fusion tag releasing intact native target protein (2009), Protein Sci., 18, 1023-1032.
[Sorensen 2011] Sorensen, J.; Palmer, D.S.; Qvist, K.B.; Schiott, B. Initial stage of cheese production: a molecular modeling study of bovine and camel chymosin complexed with peptides from the chymosin-sensitive region of kappa-casein (2011), J. Agric. Food Chem., 59, 5636-5647.
[Langholm Jensen 2013] Langholm Jensen, J.; Molgaard, A.; Navarro Poulsen, J.C.; Harboe, M.K.; Simonsen, J.B.; Lorentzen, A.M.; Hjerno, K.; van den Brink, J.M.; Qvist, K.B.; Larsen, S. Camel and bovine chymosin: the relationship between their structures and cheese-making properties (2013), Acta Crystallogr. Sect. D, 69, 901-913.
[Sun 2014] Sun, Q.; Wang, X.P.; Yan, Q.J.; Chen, W.; Jiang, Z.Q. Purification and characterization of a chymosin from Rhizopus microsporus var. rhizopodiformis (2014), Appl. Biochem. Biotechnol., 174, 174-185.
[Eskandari 2012] Eskandari, M.; Hosseini, A.; Alasvand Zarasvand, S.; Aminlari, M. Cloning, expression, purification and refolding of caprine prochymosin (2012), Food Biotechnol., 26, 143-153.
[Bijl 2014] Bijl, E.; van Valenberg, H.; Sikkes, S.; Jumelet, S.; Sala, G.; Olieman, K.; van Hooijdonk, T.; Huppertz, T. Chymosin-induced hydrolysis of caseins: Influence of degree of phosphorylation of alpha-s1-casein and genetic variants of beta-casein (2014), Int. Dairy J., 39, 215-221.
[Moller 2012] Moller, K.K.; Rattray, F.P.; Sorensen, J.C.; Ardoe, Y. Comparison of the hydrolysis of bovine kappa-casein by camel and bovine chymosin: a kinetic and specificity study (2012), J. Agric. Food Chem., 60, 5454-5460.
[Costabel 2015a] Costabel, L.M.; Bergamini, C.V.; Pozza, L.; Cuffia, F.; Candioti, M.C.; Hynes, E. Influence of chymosin type and curd scalding temperature on proteolysis of hard cooked cheeses (2015), J. Dairy Res., 82, 375-384.
[Costabel 2015b] Costabel, L.M.; Bergamini, C.V.; Pozza, L.; Cuffia, F.; Candioti, M.C.; Hynes, E. Influence of chymosin type and curd scalding temperature on proteolysis of hard cooked cheeses (2015), J. Dairy Res., 85, 375-384.
[Jensen 2015] Jensen, J.L.; Jacobsen, J.; Moss, M.L.; Rasmussen, F.; Qvist, K.B.; Larsen, S.; van den Brink, J.M. The function of the milk-clotting enzymes bovine and camel chymosin studied by a fluorescence resonance energy transfer assay (2015), J. Dairy Sci., 98, 2853-2860.
[Noseda 2014] Noseda, D.G.; Blasco, M.; Recupero, M.; Galvagno, M.A. Bioprocess and downstream optimization of recombinant bovine chymosin B in Pichia (Komagataella) pastoris under methanol-inducible AOXI promoter (2014), Protein Expr. Purif., 104, 85-91.
[Wang 2015] Wang, N.; Wang, K.Y.; Li, G.; Guo, W.; Liu, D. Expression and characterization of camel chymosin in Pichia pastoris (2015), Protein Expr. Purif., 111, 75-81.
[Belenkaya 2018] Belenkaya, S.; Rudometov, A.; Shcherbakov, D.; Balabova, D.; Kriger, A.; Belov, A.; Koval, A.; Elchaninov, V. Biochemical properties of recombinant chymosin in alpaca (Vicugna pacos L.) (2018), Appl. Biochem. Microbiol., 54, 569-576 .
[Rayanatou 2017] Rayanatou, I.A.; Mahamadou, E.G.; Garric, G.; Harel-Oger, M.; Leduc, A.; Jardin, J.; Briard-Bion, V.; Cauty, C.; Adakal, H.; Grongnet, J.F.; Gaucheron, F. Physico-chemical characterization of dairy gel obtained by a proteolytic extract from Calotropis procera - A comparison with chymosin (2017), Food Chem., 232, 405-412 .
[Wei 2016] Wei, Z.Y.; Zhang, Y.Y.; Wang, Y.P.; Fan, M.X.; Zhong, X.F.; Xu, N.; Lin, F.; Xing, S.C. Production of bioactive recombinant bovine chymosin in tobacco plants (2016), Int. J. Mol. Sci., 17, E624 .
[Ansari 2016] Ansari, S.M.; Coletta, A.; Kirkeby Skeby, K.; Sorensen, J.; Schiott, B.; Palmer, D.S. Allosteric-activation mechanism of bovine chymosin revealed by bias-exchange metadynamics and molecular dynamics simulations (2016), J. Phys. Chem. B, 120, 10453-10462 .
[Tyagi 2016] Tyagi, A.; Kumar, A.; Yadav, A.; Chandola Saklani, A.; Grover, S.; Batish, V. Functional expression of recombinant goat chymosin in Pichia pastoris bioreactor cultures A commercially viable alternate (2016), LWT-Food Sci. Technol., 69, 217-224 .
[Espinoza-Molina 2016] Espinoza-Molina, J.A.; Acosta-Muniz, C.H.; Sepulveda, D.R.; Zamudio-Flores, P.B.; Rios-Velasco, C. Codon optimization of the "Bos taurus Chymosin" gene for the production of recombinant chymosin in Pichia pastoris (2016), Mol. Biotechnol., 58, 657-664 .
[Ulusu 2016] Ulusu, Y.; Sentuerk, S.B.; Kudug, H.; Goekce, I. Expression, purification, and characterization of bovine chymosin enzyme using an inducible pTOLT system (2016), Prep. Biochem. Biotechnol., 46, 596-601 .
[Liu 2017] Liu, W.G.; Wang, Y.P.; Zhang, Z.J.; Wang, M.; Lv, Q.X.; Liu, H.W.; Meng, L.C.; Lu, M. Generation and characterization of caprine chymosin in corn seed (2017), Protein Expr. Purif., 135, 78-82 .
[Ersoez 2019] Ersoez, F.; Inan, M. Large-scale production of yak (Bos grunniens) chymosin A in Pichia pastoris (2019), Protein Expr. Purif., 154, 126-133 .
[Ansari 2018] Ansari, S.M.; Sorensen, J.; Schiott, B.; Palmer, D.S. On the effect of mutations in bovine or camel chymosin on the thermodynamics of binding kappa-caseins (2018), Proteins, 86, 75-87 .
[Balabova 2023] Balabova, D.V.; Belash, E.A.; Belenkaya, S.V.; Shcherbakov, D.N.; Belov, A.N.; Koval, A.D.; Mironova, A.V.; Bondar, A.A.; Volosnikova, E.A.; Arkhipov, S.G.; Sokolova, O.O.; Chirkova, V.Y.; Elchaninov, V.V. Biochemical properties of a promising milk-clotting enzyme, moose (Alces alces) recombinant chymosin (2023), Foods, 12, 3772.